# Mabry Syndrome (SMP0656470)

Organism: Homo sapiens
Category: Metabolite Pathway / Disease

## Description
In Mabry syndrome (hyperphosphatasia with mental retardation syndrome), mutations in a gene responsible for GPI anchor maturation, PGAP2, leads to the production of incomplete or defective GPI anchors. As a result, proteins that normally require GPI anchors to attach to the cell membrane, including alkaline phosphatase, cannot be properly tethered and are instead released into the bloodstream. This causes persistently elevated blood levels of alkaline phosphatase, a key feature of the syndrome, and disrupts the normal function of other GPI-anchored proteins, contributing to the neurological and developmental symptoms characteristic of Mabry syndrome.

## Proteins
Alkaline phosphatase

## Genes in the diagram
CNTN1, TMED9, TMED10, PGAP2, TMED2, TMED5, PGAP1, MPPE1, PGAP3

## Compounds and other labels in the diagram
Coenzyme A; Ethanolamine; O-Phosphoethanolamine; Protein; Stearoyl-CoA; Unsaturated fatty acid; Water